caffeine synthase
KEGG ortholog K12731
Symbol: DXMT
EC: 2.1.1.160

[Reactions catalysed]
S-Adenosyl-L-methionine + 7-Methylxanthine <=> S-Adenosyl-L-homocysteine + Theobromine (R07919)
S-Adenosyl-L-methionine + Theobromine <=> S-Adenosyl-L-homocysteine + Caffeine (R07920)

[Pathways]
Caffeine metabolism (map00232)
Metabolic pathways (map01100)
Biosynthesis of secondary metabolites (map01110)
Microbial metabolism in diverse environments (map01120)

[Functional classification]
Enzymes > 2. Transferases > 2.1  Transferring one-carbon groups > 2.1.1  Methyltransferases > 2.1.1.160  caffeine synthase

[References]
Uefuji H et al. Molecular cloning and functional characterization of three distinct N-methyltransferases involved in the caffeine biosynthetic pathway in coffee plants. Plant Physiol 132:372-80 (2003) doi:10.1104/pp.102.019679
